# DNA-4,6-diamino-5-formamidopyrimidine C8-N9-lyase (cyclizing)
KEGG reaction R02960

## Equation
DNA 4,6-diamino-5-formamidopyrimidine <=> DNA adenine + H2O

## Compounds
- H2O (C00001, H2O)
- DNA adenine (C00821, C10H14N5O6P(C5H8O5PR)n(C5H8O5PR)n)
- DNA 4,6-diamino-5-formamidopyrimidine (C04381)

## Substrate-product pairs
- DNA adenine / DNA 4,6-diamino-5-formamidopyrimidine (RC00294)

## Enzymes
- purine imidazole-ring cyclase (EC 4.3.2.4)
